# PPP1R1A
Type: protein
Organism: Homo sapiens
Identifier: Q13522
Protein name: Protein phosphatase 1 regulatory subunit 1A

Curated causal relations that act on it:
1. Calcineurin (complex: PPP3R1, PPP3CA) acts, with unknown effect, on PPP1R1A by dephosphorylation at Ser67 (LKSTLAMsPRQRKKM).
  Evidence (PMID 11278334; Rattus norvegicus): In vitro and in vivo studies indicated that phospho-Ser-67 inhibitor-1 was dephosphorylated by protein phosphatases-2A and -2B.   However, inhibitor-1 phosphorylated at Ser-67 was a less efficient substrate for cAMP-dependent protein kinase. These results demonstrate regulation of a Cdk5-dependent phosphorylation site in inhibitor-1 and suggest a role for this site in modulating the amplitude of signal transduction events that involve cAMP-dependent protein kinase activation.
2. PP2B (protein family: PPP3CB, PPP3CC, PPP3CA) acts, with unknown effect, on PPP1R1A by dephosphorylation.
  Evidence (PMID 11278334; Rattus norvegicus; inferred from 70% family members): In vitro and in vivo studies indicated that phospho-Ser-67 inhibitor-1 was dephosphorylated by protein phosphatases-2A and -2B.   However, inhibitor-1 phosphorylated at Ser-67 was a less efficient substrate for cAMP-dependent protein kinase. These results demonstrate regulation of a Cdk5-dependent phosphorylation site in inhibitor-1 and suggest a role for this site in modulating the amplitude of signal transduction events that involve cAMP-dependent protein kinase activation.
3. PPP2CA (Serine/threonine-protein phosphatase 2A catalytic subunit alpha isoform) acts, with unknown effect, on PPP1R1A by dephosphorylation at Ser67 (LKSTLAMsPRQRKKM).
  Evidence (PMID 11278334; Rattus norvegicus): In vitro and in vivo studies indicated that phospho-Ser-67 inhibitor-1 was dephosphorylated by protein phosphatases-2A and -2B.   However, inhibitor-1 phosphorylated at Ser-67 was a less efficient substrate for cAMP-dependent protein kinase. These results demonstrate regulation of a Cdk5-dependent phosphorylation site in inhibitor-1 and suggest a role for this site in modulating the amplitude of signal transduction events that involve cAMP-dependent protein kinase activation.
4. PPP2CB (Serine/threonine-protein phosphatase 2A catalytic subunit beta isoform) acts, with unknown effect, on PPP1R1A by dephosphorylation at Ser67 (LKSTLAMsPRQRKKM).
  Evidence (PMID 11278334; Rattus norvegicus): In vitro and in vivo studies indicated that phospho-Ser-67 inhibitor-1 was dephosphorylated by protein phosphatases-2A and -2B.   However, inhibitor-1 phosphorylated at Ser-67 was a less efficient substrate for cAMP-dependent protein kinase. These results demonstrate regulation of a Cdk5-dependent phosphorylation site in inhibitor-1 and suggest a role for this site in modulating the amplitude of signal transduction events that involve cAMP-dependent protein kinase activation.
5. PPP3CA (Protein phosphatase 3 catalytic subunit alpha) acts, with unknown effect, on PPP1R1A by dephosphorylation at Ser67 (LKSTLAMsPRQRKKM).
  Evidence (PMID 11278334; Rattus norvegicus): In vitro and in vivo studies indicated that phospho-Ser-67 inhibitor-1 was dephosphorylated by protein phosphatases-2A and -2B.   However, inhibitor-1 phosphorylated at Ser-67 was a less efficient substrate for cAMP-dependent protein kinase. These results demonstrate regulation of a Cdk5-dependent phosphorylation site in inhibitor-1 and suggest a role for this site in modulating the amplitude of signal transduction events that involve cAMP-dependent protein kinase activation.
6. PPP3CB (Serine/threonine-protein phosphatase 2B catalytic subunit beta isoform) acts, with unknown effect, on PPP1R1A by dephosphorylation at Ser67 (LKSTLAMsPRQRKKM).
  Evidence (PMID 11278334; Rattus norvegicus): In vitro and in vivo studies indicated that phospho-Ser-67 inhibitor-1 was dephosphorylated by protein phosphatases-2A and -2B.   However, inhibitor-1 phosphorylated at Ser-67 was a less efficient substrate for cAMP-dependent protein kinase. These results demonstrate regulation of a Cdk5-dependent phosphorylation site in inhibitor-1 and suggest a role for this site in modulating the amplitude of signal transduction events that involve cAMP-dependent protein kinase activation.
7. PPP3CC (Serine/threonine-protein phosphatase 2B catalytic subunit gamma isoform) acts, with unknown effect, on PPP1R1A by dephosphorylation at Ser67 (LKSTLAMsPRQRKKM).
  Evidence (PMID 11278334; Rattus norvegicus): In vitro and in vivo studies indicated that phospho-Ser-67 inhibitor-1 was dephosphorylated by protein phosphatases-2A and -2B.   However, inhibitor-1 phosphorylated at Ser-67 was a less efficient substrate for cAMP-dependent protein kinase. These results demonstrate regulation of a Cdk5-dependent phosphorylation site in inhibitor-1 and suggest a role for this site in modulating the amplitude of signal transduction events that involve cAMP-dependent protein kinase activation.
8. CDK5 (Cyclin-dependent kinase 5) acts, with unknown effect, on PPP1R1A by phosphorylation at Ser67 (LKSTLAMsPRQRKKM).
  Evidence (PMID 11278334; Rattus norvegicus): In vitro and in vivo studies indicated that phospho-Ser-67 inhibitor-1 was dephosphorylated by protein phosphatases-2A and -2B.   However, inhibitor-1 phosphorylated at Ser-67 was a less efficient substrate for cAMP-dependent protein kinase. These results demonstrate regulation of a Cdk5-dependent phosphorylation site in inhibitor-1 and suggest a role for this site in modulating the amplitude of signal transduction events that involve cAMP-dependent protein kinase activation.